C5AR1 (complement component 5a receptor 1)
Signalling relations curated in SPIKE. Organism: Homo sapiens.

- Upstream: C5 activates (+) C5AR1. Extracted automatically from Kegg XML filespath:hsa04610
- Interacts with: GNAI2 (IP) [PMID 16189514]; RPS19 (IP) [PMID 16189514]